olomoucine
Mus musculus, Comparative Toxicogenomics Database, MeSH C090046

Olomoucine results in decreased activity of protein:
- Cdk2 (PMID 15026556)
